Kinetic measurements of one enzymatic reaction
Agaricus bisporus: monophenol monooxygenase (EC 1.14.18.1).
  - forward direction; rate law Mixed inhibition; recombinant; pH 6.5, 20 °C; concentration(Glycylglycine) 0 to 0.05 M, Ki(Glycylglycine) 0.0332 M, concentration(L-Dopa) 0.0091 M
  - forward direction; rate law Mixed inhibition; recombinant; Ki(Glycyllysine) 0.03334 M, concentration(Glycyllysine) 0 to 0.0108 M, concentration(L-Dopa) 0.0091 M
  - forward direction; rate law Mixed inhibition; recombinant; Ki(Glycylphenylalanine) 0.03242 M, concentration(L-Dopa) 0.0091 M, concentration(Glycylphenylalanine) 0 to 0.05 M
  - forward direction; rate law Mixed inhibition; recombinant; Ki(Glycylaspartic acid) 0.00066 M, concentration(L-Dopa) 0.0091 M, concentration(Glycylaspartic acid) 0 to 0.05 M
  - forward direction; rate law Michaelis-Menten; pH 6.8, 25 °C; concentration(unknown compound) 3.8e-09 M, kcat 107.4 ± 3.1 s^-1, Vmax 4.083e-07 ± 1.667e-08 M s^-1, kcat/Km(L-Dopa) 1.34e+05 ± 9000 M^-1 s^-1, Km(L-Dopa) 0.0008 ± 3e-05 M
Agaricus bisporus: monophenol monooxygenase (EC 1.14.18.1). Source: Inhibitory effect of 2,4,2',4'-tetrahydroxy-3-(3-methyl-2-butenyl)-chalcone on tyrosinase activity and melanin biosynthesis (PMID 19122286).
  - forward direction; inhibited by 2,4,2',4'-Tetrahydroxy-3-(3-methyl-2-butenyl)-chalcone
  - forward direction; inhibited by Kojic acid
  - forward direction; inhibited by 2,4,2',4'-Tetrahydroxy-3-(3-methyl-2-butenyl)-chalcone; rate law Competitive inhibition; pH 6.5, 37 °C; concentration(L-Dopa) 0.0004 to 0.0012 M, Km(L-Dopa) 1.55e-06 M, concentration(2,4,2',4'-Tetrahydroxy-3-(3-methyl-2-butenyl)-chalcone) 1e-06 M, concentration(unknown compound) 3.333e-06 katal l^-1
  - forward direction; inhibited by 2,4,2',4'-Tetrahydroxy-3-(3-methyl-2-butenyl)-chalcone; rate law Competitive inhibition; pH 6.5, 37 °C; concentration(unknown compound) 3.333e-06 katal l^-1, concentration(2,4,2',4'-Tetrahydroxy-3-(3-methyl-2-butenyl)-chalcone) 5e-07 M, concentration(L-Dopa) 0.0004 to 0.0012 M, Km(L-Dopa) 1.36e-06 M
  - forward direction; inhibited by 2,4,2',4'-Tetrahydroxy-3-(3-methyl-2-butenyl)-chalcone; rate law Competitive inhibition; pH 6.5, 37 °C; concentration(2,4,2',4'-Tetrahydroxy-3-(3-methyl-2-butenyl)-chalcone) 2.5e-07 M, concentration(L-Dopa) 0.0004 to 0.0012 M, concentration(unknown compound) 3.333e-06 katal l^-1, Km(L-Dopa) 1.06e-06 M
Agaricus bisporus: monophenol monooxygenase (EC 1.14.18.1). Source: Inhibitory effects of hinokitiol on tyrosinase activity and melanin biosynthesis and its antimicrobial activities (PMID 20578978).
  - forward direction; inhibited by beta-Thujaplicin
  - forward direction; inhibited by beta-Thujaplicin; rate law Mixed inhibition; pH 6.8, 30 °C; concentration(unknown compound) 0.00667 mg/ml, Ki(beta-Thujaplicin) 1.6e-07 M, Ki(beta-Thujaplicin) 3.8e-07 M, concentration(beta-Thujaplicin) 0 to 4e-07 M, concentration(L-Dopa) 0.00033 to 0.001 M
Agaricus bisporus: monophenol monooxygenase (EC 1.14.18.1). Source: Arbutin: mechanism of its depigmenting action in human melanocyte culture (PMID 8632348).
  - forward direction; inhibited by Kojic acid
  - forward direction; inhibited by L-Ascorbate
  - forward direction; inhibited by Arbutin
Homo sapiens: monophenol monooxygenase (EC 1.14.18.1), TYR (P14679). Source: Arbutin: mechanism of its depigmenting action in human melanocyte culture (PMID 8632348).
  - forward direction; tissue melanocyte; inhibited by Arbutin; rate law Noncompetitive inhibition; pH 7.4, 37 °C; IC50(Arbutin) 0.00189 M, Ki(Arbutin) 0.01648 M, concentration(Arbutin) 0.006 M, concentration(unknown compound) 0.01 mg/ml, concentration(L-Dopa) 0.001 M
Pholiota nameko: monophenol monooxygenase (EC 1.14.18.1), tyr1 (A7BHQ9). Source: Purification, characterization, and molecular cloning of tyrosinase from Pholiota nameko (PMID 17617709).
  - forward direction; tissue fruit body; rate law Michaelis-Menten; 25 °C; Km(L-Dopa) 0.00193 M, kcat/Km(L-Dopa) 2.48e+05 M^-1 s^-1, kcat 478 s^-1

Reaction: O2 + 2 L-Dopa <-> 2 H2O + 2 Dopaquinone (SABIO-RK)